00362 - Benzoate degradation in Parageobacillus thermoglucosidasius
Subsystem of Parageobacillus thermoglucosidasius NCIMB 11955 genome-scale model (BioModels BIOMD0000001084), a genome-scale metabolic model of Parageobacillus thermoglucosidasius. It holds 36 reactions and 38 genes.

1. catechol:oxygen 2,3-oxidoreductase (decyclizing) (CAT23DOX), EC 1.13.11.2
   Catechol + Oxygen -> 2-Hydroxymuconate semialdehyde  (cytosol)
   Genes: RTMO01263 or RTMO01894 or RTMO03545
   Rhea 17337; KEGG R00816; MetaNetX MNXR96456

2. 2-hydroxymuconate-semialdehyde formylhydrolase (HMCNSADLY), EC 3.7.1.9
   H2O + 2-Hydroxymuconate semialdehyde -> 2-Hydroxy-2,4-pentadienoate + Formate + H+  (cytosol)
   Genes: RTMO01890
   Rhea 14549; KEGG R02604; MetaNetX MNXR100671

3. 4-hydroxy-2-oxopentanoate hydro-lyase (2-oxopent-4-enoate-forming) (OP4ENLY), EC 4.2.1.80
   H2O + 2-Hydroxy-2,4-pentadienoate -> 4-Hydroxy-2-oxopentanoate  (cytosol)
   Genes: RTMO01255
   Rhea 22580; KEGG R02601; MetaNetX MNXR102198

4. 4-hydroxy-2-oxopentanoate pyruvate-lyase (acetaldehyde-forming) (HOPNTAL), EC 4.1.3.39, 4.1.2.n4, 4.1.2.-
   4-Hydroxy-2-oxopentanoate -> Pyruvate + H+ + Acetaldehyde  (cytosol)
   Genes: RTMO01252 or RTMO03547 or RTMO01887
   Rhea 22624; KEGG R00750; MetaNetX MNXR100679

5. acetaldehyde:NAD+ oxidoreductase (CoA-acetylating) (ACALD), EC 1.2.1.10
   CoA + NAD+ + Acetaldehyde <-> Acetyl-CoA + NADH + H+  (cytosol)
   Genes: RTMO01253 or RTMO02838 or RTMO03546 or RTMO04740 or RTMO01888
   Rhea 23288; KEGG R00228; MetaNetX MNXR95210

6. Acetyl-CoA:acetyl-CoA C-acetyltransferase (ACACT1), EC 2.3.1.9
   2 Acetyl-CoA + H+ <-> CoA + Acetoacetyl-CoA  (cytosol)
   Genes: RTMO01628 or RTMO00176
   Rhea 21036; KEGG R00238; MetaNetX MNXR95194

7. (S)-3-Hydroxybutanoyl-CoA:NAD+ oxidoreductase (HACD1), EC 1.1.1.35
   NAD+ + (S)-3-Hydroxybutanoyl-CoA <-> Acetoacetyl-CoA + NADH + H+  (cytosol)
   Genes: RTMO02306
   Rhea 30799; KEGG R01975; MetaNetX MNXR100541

8. (S)-3-Hydroxybutanoyl-CoA:NADP+ oxidoreductase (HBCOAOR), EC 1.1.1.157
   Acetoacetyl-CoA + NADPH + 4 H+ -> 3-Hydroxybutanoyl-CoA + NADP+  (cytosol)
   Genes: RTMO04827 or RTMO02612 or RTMO04473 or RTMO01626
   KEGG R05576; MetaNetX MNXR109694

9. butanoyl-CoA:acetyl-CoA C-butanoyltransferase (ACACT2), EC 2.3.1.9, 2.3.1.16
   Butanoyl-CoA + Acetyl-CoA <-> CoA + 3-Oxohexanoyl-CoA  (cytosol)
   Genes: RTMO02611 or RTMO00176 or RTMO02305 or RTMO01628 or RTMO03780
   Rhea 31111; KEGG R01177; MetaNetX MNXR95196

10. (S)-hydroxyhexanoyl-CoA:NAD+ oxidoreductase (HACD2), EC 1.1.1.35, 1.1.1.211
   (S)-Hydroxyhexanoyl-CoA + NAD+ <-> 3-Oxohexanoyl-CoA + NADH + H+  (cytosol)
   Genes: RTMO02306
   Rhea 31143; KEGG R04748; MetaNetX MNXR100543

11. Octanoyl-CoA:acetyl-CoA C-acyltransferase (ACACT4m), EC 2.3.1.16
   Acetyl-CoA + Octanoyl-CoA <-> CoA + 3-Oxodecanoyl-CoA  (cytosol)
   Genes: RTMO02305 or RTMO02611 or RTMO03780
   Rhea 31087; KEGG R03778; MetaNetX MNXR95198

12. (S)-hydroxydecanoyl-CoA:NAD+ oxidoreductase (HACD4), EC 1.1.1.35, 1.1.1.211
   (S)-Hydroxydecanoyl-CoA + NAD+ <-> 3-Oxodecanoyl-CoA + NADH + H+  (cytosol)
   Genes: RTMO02306
   Rhea 31187; KEGG R04743; MetaNetX MNXR100545

13. Lauroyl-CoA:acetyl-CoA C-acyltransferase (ACACT6m), EC 2.3.1.16
   Acetyl-CoA + Lauroyl-CoA <-> CoA + 3-Oxotetradecanoyl-CoA  (cytosol)
   Genes: RTMO02305 or RTMO02611 or RTMO03780
   Rhea 31091; KEGG R03858; MetaNetX MNXR95201

14. (S)-3-Hydroxytetradecanoyl-CoA:NAD+ oxidoreductase (HACD6), EC 1.1.1.35, 1.1.1.211
   (S)-3-Hydroxytetradecanoyl-CoA + NAD+ <-> 3-Oxotetradecanoyl-CoA + NADH + H+  (cytosol)
   Genes: RTMO02306
   Rhea 31167; KEGG R04739; MetaNetX MNXR100547

15. Decanoyl-CoA:acetyl-CoA C-acyltransferase (ACACT5r_1), EC 2.3.1.16
   Decanoyl-CoA + Acetyl-CoA <-> CoA + 3-Oxododecanoyl-CoA  (cytosol)
   Genes: RTMO02611 or RTMO03780 or RTMO02305
   Rhea 31183; KEGG R04742; MetaNetX MNXR95200

16. (S)-3-hydroxydodecanoyl-CoA:NAD+ oxidoreductase (HACD5), EC 1.1.1.35, 1.1.1.211
   (S)-3-Hydroxydodecanoyl-CoA + NAD+ <-> 3-Oxododecanoyl-CoA + NADH + H+  (cytosol)
   Genes: RTMO02306
   Rhea 31179; KEGG R04741; MetaNetX MNXR100546

17. Hexanoyl-CoA:acetyl-CoA C-acyltransferase (HEXACOAT), EC 2.3.1.16
   Hexanoyl-CoA + Acetyl-CoA <-> CoA + 3-Oxooctanoyl-CoA  (cytosol)
   Genes: RTMO02305 or RTMO03780 or RTMO02611
   Rhea 31203; KEGG R04747; MetaNetX MNXR109092

18. (S)-hydroxyoctanoyl-CoA:NAD+ oxidoreductase (HACD3), EC 1.1.1.35, 1.1.1.211
   (S)-Hydroxyoctanoyl-CoA + NAD+ <-> 3-Oxooctanoyl-CoA + NADH + H+  (cytosol)
   Genes: RTMO02306
   Rhea 31195; KEGG R04745; MetaNetX MNXR100544

19. 2-hydroxymuconate semialdehyde:NAD+ 6-oxidoreductase (HMSD), EC 1.2.1.85
   H2O + 2-Hydroxymuconate semialdehyde + NAD+ -> 2-Hydroxymuconate + NADH + H+  (cytosol)
   Genes: RTMO02207
   Rhea 34219; KEGG R02762; MetaNetX MNXR126712

20. hydroxymuconate tautomerase (4OT), EC 5.3.2.6
   2-Hydroxymuconate -> gamma-Oxalocrotonate  (cytosol)
   Genes: RTMO00927 or RTMO01262 or RTMO01828 or RTMO01885
   Rhea 32211; KEGG R03966; MetaNetX MNXR126540

21. 4-Oxalocrotonate carboxy-lyase (OXALCCLY), EC 4.1.1.77
   gamma-Oxalocrotonate -> 2-Hydroxy-2,4-pentadienoate + CO2  (cytosol)
   Genes: RTMO01886 or RTMO01251
   Rhea 24260; KEGG R02602; MetaNetX MNXR95044

22. acetyl-CoA:propanoyl-CoA 2-C-acetyltransferase (ACACT10m), EC 2.3.1.9, 2.3.1.16
   CoA + 2-Methylacetoacetyl-CoA -> Acetyl-CoA + Propanoyl-CoA  (cytosol)
   Genes: RTMO00176 or RTMO02611 or RTMO02305 or RTMO03780 or RTMO01628
   Rhea 30719; KEGG R00927; MetaNetX MNXR95195

23. (S)-3-Hydroxydodecanoyl-CoA hydro-lyase (ECOAH5), EC 4.2.1.17, 4.2.1.74
   (S)-3-Hydroxydodecanoyl-CoA <-> H2O + 2-trans-Dodecenoyl-CoA  (cytosol)
   Genes: RTMO02614 or RTMO02615 or RTMO02306 or RTMO01440
   Rhea 31075; KEGG R04170; MetaNetX MNXR97890

24. (2S,3S)-3-Hydroxy-2-methylbutanoyl-CoA hydro-liase (ECOAH9ir), EC 4.2.1.17
   (2S,3S)-3-Hydroxy-2-methylbutanoyl-CoA -> H2O + 2-Methylbut-2-enoyl-CoA  (cytosol)
   Genes: RTMO02614 or RTMO02615 or RTMO02306 or RTMO01440
   Rhea 31119; KEGG R04204; MetaNetX MNXR97894

25. (S)-3-Hydroxyhexadecanoyl-CoA:NAD+ oxidoreductase (HACD7), EC 1.1.1.35, 1.1.1.211
   (S)-3-Hydroxyhexadecanoyl-CoA + NAD+ <-> 3-Oxopalmitoyl-CoA + NADH + H+  (cytosol)
   Genes: RTMO02306
   Rhea 31159; KEGG R04737; MetaNetX MNXR100548

26. (S)-3-Hydroxyhexadecanoyl-CoA hydro-lyase (ECOAH7), EC 4.2.1.17, 4.2.1.74
   (S)-3-Hydroxyhexadecanoyl-CoA <-> H2O + trans-Hexadec-2-enoyl-CoA  (cytosol)
   Genes: RTMO01440 or RTMO02306 or RTMO02614 or RTMO02615
   Rhea 31163; KEGG R04738; MetaNetX MNXR97892

27. (S)-3-Hydroxytetradecanoyl-CoA hydro-lyase (ECOAH6), EC 4.2.1.17, 4.2.1.74
   (S)-3-Hydroxytetradecanoyl-CoA <-> H2O + trans-Tetradec-2-enoyl-CoA  (cytosol)
   Genes: RTMO02614 or RTMO01440 or RTMO02306 or RTMO02615
   Rhea 31171; KEGG R04740; MetaNetX MNXR97891

28. (S)-Hydroxydecanoyl-CoA hydro-lyase (ECOAH4), EC 4.2.1.17, 4.2.1.74
   (S)-Hydroxydecanoyl-CoA + 3 H+ <-> trans-Dec-2-enoyl-CoA + H2O  (cytosol)
   Genes: RTMO02306 or RTMO01440 or RTMO02614 or RTMO02615
   Rhea 31191; KEGG R04744; MetaNetX MNXR97889

29. (S)-Hydroxyoctanoyl-CoA hydro-lyase (ECOAH3), EC 4.2.1.17, 4.2.1.74
   (S)-Hydroxyoctanoyl-CoA <-> H2O + trans-Oct-2-enoyl-CoA  (cytosol)
   Genes: RTMO02614 or RTMO02306 or RTMO02615 or RTMO01440
   Rhea 31199; KEGG R04746; MetaNetX MNXR97888

30. (S)-Hydroxyhexanoyl-CoA hydro-lyase (ECOAH2), EC 4.2.1.17, 4.2.1.74
   (S)-Hydroxyhexanoyl-CoA <-> H2O + trans-Hex-2-enoyl-CoA  (cytosol)
   Genes: RTMO01440 or RTMO02614 or RTMO02306 or RTMO02615
   Rhea 30547; KEGG R04749; MetaNetX MNXR97886

31. (S)-3-hydroxybutanoyl-CoA hydro-lyase (ECOAH1), EC 4.2.1.17
   (S)-3-Hydroxybutanoyl-CoA <-> H2O + Crotonoyl-CoA  (cytosol)
   Genes: RTMO05997
   KEGG R03026

32. enoyl-CoA hydratase (HBCOAH), EC 4.2.1.17
   H2O + Crotonoyl-CoA + 3 H+ -> 3-Hydroxybutanoyl-CoA  (cytosol)
   Genes: RTMO02614 or RTMO01440 or RTMO02615 or RTMO02306
   KEGG R05595; MetaNetX MNXR109706

33. catechol 2,3 dioxygenase (C23OHQL), EC 1.13.11.2
   Oxygen + hydroxyquinol -> 2,4-dihydroxymuconate semialdehyde  (cytosol)
   Genes: RTMO06189

34. 2-hydroxymuconate-6-semialdehyde hydrolase (HMSAH), EC 3.7.1.9
   H2O + NADPH + 2,4-dihydroxymuconate semialdehyde -> 4-Hydroxy-2-oxopentanoate + Formate + NADP+  (cytosol)
   Genes: RTMO06190

35. catechol 2,3 dioxygenase (C23OSAL), EC 1.13.11.2
   Oxygen + 2,3-dihydroxybenzyl alcohol -> hydroxy-methyl-2-hydroxymuconate semialdehyde  (cytosol)
   Genes: RTMO06192

36. 2-hydroxymuconate-6-semialdehyde hydrolase (MHMSAH), EC 3.7.1.9
   H2O + hydroxy-methyl-2-hydroxymuconate semialdehyde -> 2-Hydroxy-2,4-pentadienoate + Glycolate + H+  (cytosol)
   Genes: RTMO06193

Genes: RTMO01253, RTMO02838, RTMO03546, RTMO04740, RTMO01888, RTMO01628, RTMO00176, RTMO01252, RTMO03547, RTMO01887, RTMO01263, RTMO01894, RTMO03545, RTMO02611, RTMO02305, RTMO03780, RTMO02306, RTMO01255, RTMO01886, RTMO01251, RTMO01890, RTMO02207, RTMO00927, RTMO01262, RTMO01828, RTMO01885, RTMO02614, RTMO02615, RTMO01440, RTMO04827, RTMO02612, RTMO04473, RTMO01626, RTMO05997, RTMO06189, RTMO06190, RTMO06192, RTMO06193